# GPI-GnT activity complex

Organism: Homo sapiens
Source: CORUM
Cell line: JY25 cells
Purification: affinity chromatography technology
Reference: PMID 9463366

This protein complex has GPI-GlcNAc transferase (GPI-GnT) activity in vitro.

Subunits (4):
- PIGQ (phosphatidylinositol glycan anchor biosynthesis class Q): Phosphatidylinositol N-acetylglucosaminyltransferase subunit Q
- PIGH (phosphatidylinositol glycan anchor biosynthesis class H): Phosphatidylinositol N-acetylglucosaminyltransferase subunit H
- PIGC (phosphatidylinositol glycan anchor biosynthesis class C): Phosphatidylinositol N-acetylglucosaminyltransferase subunit C
- PIGA (phosphatidylinositol glycan anchor biosynthesis class A): Phosphatidylinositol N-acetylglucosaminyltransferase subunit A

Functions: endoplasmic reticulum; phospholipid metabolic process; phospholipid biosynthetic process; phospholipid catabolic process
